Reaction: 1,2-dihydroxy-5-(methylthio)pent-1-en-3-one:oxygen oxidoreductase (formate- and CO-forming)
KEGG reaction R07363

[Equation]
1,2-Dihydroxy-5-(methylthio)pent-1-en-3-one + Oxygen <=> 3-(Methylthio)propanoate + Formate + CO

[Compounds]
Oxygen (C00007, O2)
Formate (C00058, CH2O2)
CO (C00237, CO)
3-(Methylthio)propanoate (C08276, C4H8O2S)
1,2-Dihydroxy-5-(methylthio)pent-1-en-3-one (C15606, C6H10O3S)

[Substrate-product pairs]
3-(Methylthio)propanoate / 1,2-Dihydroxy-5-(methylthio)pent-1-en-3-one (RC02018)
Formate / 1,2-Dihydroxy-5-(methylthio)pent-1-en-3-one (RC02118)

[Pathways]
Cysteine and methionine metabolism (map00270)
Metabolic pathways (map01100)

[Enzymes]
acireductone dioxygenase (Ni2+-requiring) (EC 1.13.11.53)

[Orthologs]
1,2-dihydroxy-3-keto-5-methylthiopentene dioxygenase (mtnD, mtnZ, K08967): human ADI1; budding yeast ADI1; Arabidopsis ARD3, ATARD2, ARD1, ARD4

[Cross-references]
RHEA: 14164
